Compound: Oxcarbazepine
KEGG compound C07492

Properties
Formula: C15H12N2O2
Exact mass: 252.0899
Mol weight: 252.27

Reactions
Oxcarbazepine <=> 10-Hydroxycarbazepine (R08321)

Pathways
Drug metabolism - cytochrome P450 (map00982)

Comment
Same as: D00533

Cross-references
CAS: 28721-07-5
PubChem: 9695
ChEBI: 7824
J-GLOBAL: J21.258J
